Pathway: L-valine biosynthesis
Organism: Synechococcus sp. (strain CC9902)

Class: Amino-acid biosynthesis

Sub-pathway: L-valine from pyruvate
Step 2 of 4: Ketol-acid reductoisomerase (NADP(+)), gene ilvC (Syncc9902_1550), UniProt Q3AVC2, EC 1.1.1.86
  (2R)-2,3-dihydroxy-3-methylbutanoate + NADP(+) = (2S)-2-acetolactate + NADPH + H(+) [RHEA:22068]
  (2R,3R)-2,3-dihydroxy-3-methylpentanoate + NADP(+) = (S)-2-ethyl-2-hydroxy-3-oxobutanoate + NADPH + H(+) [RHEA:13493]
  Cofactors: Mg(2+)
  Function: Involved in the biosynthesis of branched-chain amino acids (BCAA). Catalyzes an alkyl-migration followed by a ketol-acid reduction of (S)-2-acetolactate (S2AL) to yield (R)-2,3-dihydroxy-isovalerate. In the isomerase reaction, S2AL is rearranged via a Mg-dependent methyl migration to produce 3-hydroxy-3-methyl-2-ketobutyrate (HMKB). In the reductase reaction, this 2-ketoacid undergoes a metal-dependent reduction by NADPH to yield (R)-2,3-dihydroxy-isovalerate.
  Evidence for the pathway: by sequence model
Step 3 of 4: Dihydroxy-acid dehydratase, gene ilvD (Syncc9902_1222), UniProt Q3AXL0, EC 4.2.1.9
  (2R)-2,3-dihydroxy-3-methylbutanoate => 3-methyl-2-oxobutanoate + H2O [RHEA:24809]
  (2R,3R)-2,3-dihydroxy-3-methylpentanoate => (S)-3-methyl-2-oxopentanoate + H2O [RHEA:27694]
  Cofactors: [2Fe-2S] cluster, Mg(2+)
  Evidence for the pathway: by sequence model
